Pathway: glycolysis
Organism: Helicobacter pylori (strain ATCC 700392 / 26695) (Campylobacter pylori)

Class: Carbohydrate degradation

Sub-pathway: D-glyceraldehyde 3-phosphate and glycerone phosphate from D-glucose
Step 2 of 4: Glucose-6-phosphate isomerase, gene pgi (HP_1166), UniProt O25781, EC 5.3.1.9
  alpha-D-glucose 6-phosphate = beta-D-fructose 6-phosphate [RHEA:11816]
  Location: Cytoplasm
  Function: Catalyzes the reversible isomerization of glucose-6-phosphate to fructose-6-phosphate.
  Evidence for the pathway: by sequence model
Step 4 of 4: Fructose-bisphosphate aldolase, gene fba (HP_0176), UniProt P56109, EC 4.1.2.13
  beta-D-fructose 1,6-bisphosphate = D-glyceraldehyde 3-phosphate + dihydroxyacetone phosphate [RHEA:14729]
  Cofactors: Zn(2+)

Sub-pathway: D-glyceraldehyde 3-phosphate from glycerone phosphate
Step 1 of 1: Triosephosphate isomerase, gene tpiA (HP_0194), UniProt P56076, EC 5.3.1.1
  D-glyceraldehyde 3-phosphate = dihydroxyacetone phosphate [RHEA:18585] PMID:17957775
  Location: Cytoplasm
  Evidence for the pathway: by sequence model

Sub-pathway: pyruvate from D-glyceraldehyde 3-phosphate
Step 1 of 5: Glyceraldehyde-3-phosphate dehydrogenase, gene gapA (HP_0921), UniProt P55971, EC 1.2.1.12
  D-glyceraldehyde 3-phosphate + phosphate + NAD(+) = (2R)-3-phospho-glyceroyl phosphate + NADH + H(+) [RHEA:10300]
  Location: Cytoplasm
  Evidence for the pathway: curator inference
Step 2 of 5: Phosphoglycerate kinase, gene pgk (HP_1345), UniProt P56154, EC 2.7.2.3
  (2R)-3-phosphoglycerate + ATP = (2R)-3-phospho-glyceroyl phosphate + ADP [RHEA:14801]
  Location: Cytoplasm
Step 3 of 5: 2,3-bisphosphoglycerate-independent phosphoglycerate mutase, gene gpmI (HP_0974), UniProt P56196, EC 5.4.2.12
  (2R)-2-phosphoglycerate = (2R)-3-phosphoglycerate [RHEA:15901]
  Cofactors: Mn(2+)
  Evidence for the pathway: by sequence model
Step 4 of 5: Enolase, gene eno (HP_0154), UniProt P48285, EC 4.2.1.11
  (2R)-2-phosphoglycerate = phosphoenolpyruvate + H2O [RHEA:10164]
  Cofactors: Mg(2+)
  Location: Cytoplasm. Secreted. Cell surface
  Function: Catalyzes the reversible conversion of 2-phosphoglycerate (2-PG) into phosphoenolpyruvate (PEP). It is essential for the degradation of carbohydrates via glycolysis.
  Evidence for the pathway: by sequence model
